Reaction: KO-KDO-LIPID A [side 1] = KO-KDO-LIPID A [side 2]
Mass and charge balanced. Transport between compartments.
Compounds:
- KO-KDO-LIPID A (MNXM147493; biggM:kokdolipidA)

The same reaction in each source database:
- BiGG: KO-KDO-LIPID A [model boundary] = KO-KDO-LIPID A [extracellular]

Names: KO-KDO-LipidA Exchange

Source identifiers: BiGG EX_kokdolipidA_e
MetaNetX MNXR143013
